MNXR170361: reaction in the MetaNetX namespace

Reaction: [LarE protein]-L-cysteine (MNXM1090800) + 1-(5-O-phospho-beta-D-ribofuranosyl)-5-(sulfanylcarbonyl)pyridinium-3-carbonyl adenylate (MNXM745226) = [LarE protein]-S-[1-(5-O-phosphono-beta-D-ribofuranosyl)-5-(sulfanylcarbonyl)pyridinium-3-carbonyl]-L-cysteine (MNXM1090802) + AMP (MNXM728294)
Not balanced or not checked.
Compounds:
- [LarE protein]-L-cysteine (MNXM1090800; rheaG:13982)
- 1-(5-O-phospho-beta-D-ribofuranosyl)-5-(sulfanylcarbonyl)pyridinium-3-carbonyl adenylate (MNXM745226; chebi:137358), C22H23N6O16P2S, charge -3, SMILES NC1=NC=NC2=C1N=CN2[C@@H]1O[C@H](COP(=O)([O-])OC(=O)C2=CC(C(=O)[S-])=C[N+]([C@@H]3O[C@H](COP(=O)([O-])[O-])[C@@H](O)[C@H]3O)=C2)[C@@H](O)[C@H]1O
- [LarE protein]-S-[1-(5-O-phosphono-beta-D-ribofuranosyl)-5-(sulfanylcarbonyl)pyridinium-3-carbonyl]-L-cysteine (MNXM1090802; rheaG:13984)
- AMP (MNXM728294; chebi:456215), C10H12N5O7P, charge -2, SMILES NC1=NC=NC2=C1N=CN2[C@@H]1O[C@H](COP(=O)([O-])[O-])[C@@H](O)[C@H]1O

The same reaction in each source database:
- Rhea 54776: 1-(5-O-phospho-beta-D-ribofuranosyl)-5-(sulfanylcarbonyl)pyridinium-3-carbonyl adenylate + [LarE protein]-L-cysteine = [LarE protein]-S-[1-(5-O-phosphono-beta-D-ribofuranosyl)-5-(sulfanylcarbonyl)pyridinium-3-carbonyl]-L-cysteine + AMP + H(+)
